Pathway figure: PD-L1 degradation pathway and immunotherapy for cancer
Paper: PD-L1 degradation pathway and immunotherapy for cancer. Qian Gou, et al. Cell Death Dis. 2020 Nov;11(11):955. PMC7648632, Fig. 2
Possible Homo sapiens genes, matched automatically to the figure's text: ADAM10, ADAM17, EGF, B3GNT3, PC, GSK3B, MITF, EGFR, CMTM6

Caption: HIP1R, PKCα/GSK3β/MITF, ADAM10/17, and endosomal sorting-signal induce PD-L1 protein degradation by autophagy, which is inhibited by CMTM6, DHHC3, and Sigma I. In response to extracellular stimuli or specific anti-PD-L1 antibody such as HA or STM108, PD-L1 protein is degraded via autophagy.
